MNXR194214: reaction in the MetaNetX namespace

Reaction: an N-(fatty acyl)-L-methionine + H2O = a fatty acid + L-methionine
Not balanced or not checked.
Compounds:
- an N-(fatty acyl)-L-methionine (MNXM1133202; chebi:149737), C6H9NO3S*, charge -1, SMILES [*]C(=O)N[C@@H](CCSC)C(=O)[O-]
- H2O (WATER; mnx:WATER), H2O, charge 0, SMILES [H]O[H]
- a fatty acid (MNXM1371144; chebi:28868), CO2*, charge -1, SMILES [*]C(=O)[O-]
- L-methionine (MNXM738804; chebi:57844), C5H11NO2S, charge 0, SMILES CSCC[C@H]([NH3+])C(=O)[O-]

The same reaction in each source database:
- Rhea 64156: an N-(fatty acyl)-L-methionine + H2O = a fatty acid + L-methionine
